D-Glucoside (cpd01240) in ModelSEED biochemistry

formula C6H11O6R, charge 0, mass 180.0; SMILES *OC1O[C@H](CO)[C@@H](O)[C@H](O)[C@H]1O

Synonyms: D-glucosides; a D-glucopyranoside; a D-glucoside

KEGG C01798; MetaCyc Glucosides; ChEBI 35436

Formed in:
- UDP-glucose + ROH <=> UDP + H+ + D-Glucoside (rxn06402, EC 2.4.1.35)
Consumed in:
- H2O + D-Glucoside <=> D-Glucose + ROH (rxn06403, EC 3.2.1.21)
- H2O + D-Glucoside <=> ROH + alpha-D-Glucose (rxn39403)
- NAD + D-Glucoside <=> NADH + H+ + a 3-dehydro-D-glucoside (rxn55115)
- D-Glucoside + 2 Cytochromes-C-Oxidized <=> 2 H+ + 2 Cytochromes-C-Reduced (rxn59065)
- NAD + D-Glucoside <=> NADH + H+ (rxn59496)